Sorbose
Rattus norvegicus, Comparative Toxicogenomics Database, MeSH D013013

Sorbose results in decreased activity of protein:
- Oat (PMID 2827574)

Interactions in context:
- Sorbose inhibits the reaction [Cyclic AMP results in increased activity of OAT protein] (PMID 2827574)
